Relations of Homo sapiens SLC18A3 in HumanCyc, through Pathway Commons
The pairs below are inferred automatically from reactions and complexes. Any citations are for those, not for the pair itself.

SLC18A3 catalyses a step that follows the step catalysed by CHAT [PMID 1339386, 8071310, 10861222, 12827358, 15383652].
SLC18A3 controls transport of the chemical acetylcholine [PMID 8071310, 9701566, 10440375, 12519779, 12827358, 15383652 and 6 more].